Possible Homo sapiens genes, matched automatically to the figure's text: HRAS, EGFR, MAPK1, BRAF, ERBB3
Possible Mus musculus genes, matched automatically to the figure's text: Hras, ras, Egfr, Mapk1, Braf, Erbb3

Caption: (1) FTIs, particularly tipifarnib, is currently under FDA fast track designation for HRAS-mutant HNSCC treatment; (2) HNSCC with KRAS germline variants are druggable with cetuximab addition; (3) MAPK1 mutations are targetable by EGFR inhibitors; (4) BRAF p.V600E-mutated ameloblastoma are exceptionally sensitive to and could be subject to BRAF monotherapy or BRAF/MEK combination therapy; (5) Treatment de-intensification or potentially “not-to-use” of ErbB3 inhibitors may need to be considered in MAPK-mutatedp-ErbB3 downregulated HNSCC. (6) CD8+ T cell infiltration in MAPK-mutant HNSCC may constitute better clinical outcome to anti-PD-1/PD-L1 inhibitor treatment.
Paper: Precision drugging of the MAPK pathway in head and neck cancer. Hoi-Lam Ngan, et al. NPJ Genom Med. 2022;7:20. PMC8927572, F3
Pathway figure: Proposed precision treatment strategies for MAPK pathway-mutated head and neck cancer
